Causal activity model. Organism: Danio rerio.

1. activity of uhrf1 [direct assay: PMID 22072796]
   occurs in: nucleus [PMID 22072796]

2. activity of uhrf1 [direct assay: PMID 22072796]
   occurs in: cytoplasm [PMID 22072796]

3. cyclin-dependent protein serine/threonine kinase regulator activity, enabled by ccna2 [mutant phenotype: PMID 22072796]

Gene products: ccna2, uhrf1

Model: enabled by uhrf1 Drer